Pathway: peptidoglycan biosynthesis
Organism: Rickettsia rickettsii (strain Iowa)

Class: Cell wall biogenesis

Member: D-alanine--D-alanine ligase, gene ddl (RrIowa_0403), UniProt B0BWS2, EC 6.3.2.4
  2 D-alanine + ATP = D-alanyl-D-alanine + ADP + phosphate + H(+) [RHEA:11224]
  Cofactors: Mg(2+), Mn(2+)
  Location: Cytoplasm
  Function: Cell wall formation.
  Evidence for the pathway: by sequence model
Member: Phospho-N-acetylmuramoyl-pentapeptide-transferase, gene mraY (RrIowa_1081), UniProt B0BYF0, EC 2.7.8.13
  UDP-N-acetyl-alpha-D-muramoyl-L-alanyl-gamma-D-glutamyl-meso-2,6-diaminopimeloyl-D-alanyl-D-alanine + di-trans,octa-cis-undecaprenyl phosphate = di-trans,octa-cis-undecaprenyl diphospho-N-acetyl-alpha-D-muramoyl-L-alanyl-D-glutamyl-meso-2,6-diaminopimeloyl-D-alanyl-D-alanine + UMP [RHEA:28386]
  Cofactors: Mg(2+)
  Location: Cell inner membrane; Multi-pass membrane protein
  Function: Catalyzes the initial step of the lipid cycle reactions in the biosynthesis of the cell wall peptidoglycan: transfers peptidoglycan precursor phospho-MurNAc-pentapeptide from UDP-MurNAc-pentapeptide onto the lipid carrier undecaprenyl phosphate, yielding undecaprenyl-pyrophosphoryl-MurNAc-pentapeptide, known as lipid I.
  Evidence for the pathway: by sequence model
Member: UDP-N-acetylglucosamine 1-carboxyvinyltransferase, gene murA (RrIowa_1050), UniProt B0BYC6, EC 2.5.1.7
  phosphoenolpyruvate + UDP-N-acetyl-alpha-D-glucosamine = UDP-N-acetyl-3-O-(1-carboxyvinyl)-alpha-D-glucosamine + phosphate [RHEA:18681]
  Location: Cytoplasm
  Function: Cell wall formation. Adds enolpyruvyl to UDP-N-acetylglucosamine.
  Evidence for the pathway: by sequence model
Member: UDP-N-acetylenolpyruvoylglucosamine reductase, gene murB (RrIowa_0402), UniProt B0BWS1, EC 1.3.1.98
  UDP-N-acetyl-alpha-D-muramate + NADP(+) = UDP-N-acetyl-3-O-(1-carboxyvinyl)-alpha-D-glucosamine + NADPH + H(+) [RHEA:12248]
  Cofactors: FAD
  Location: Cytoplasm
  Evidence for the pathway: by sequence model
Member: UDP-N-acetylmuramate--L-alanine ligase, gene murC (RrIowa_0401), UniProt B0BWS0, EC 6.3.2.8
  UDP-N-acetyl-alpha-D-muramate + L-alanine + ATP = UDP-N-acetyl-alpha-D-muramoyl-L-alanine + ADP + phosphate + H(+) [RHEA:23372]
  Location: Cytoplasm
  Evidence for the pathway: by sequence model
Member: UDP-N-acetylglucosamine--N-acetylmuramyl-(pentapeptide) pyrophosphoryl-undecaprenol N-acetylglucosamine transferase, gene murG (RrIowa_0668), UniProt B0BXF6, EC 2.4.1.227
  di-trans,octa-cis-undecaprenyl diphospho-N-acetyl-alpha-D-muramoyl-L-alanyl-D-glutamyl-meso-2,6-diaminopimeloyl-D-alanyl-D-alanine + UDP-N-acetyl-alpha-D-glucosamine = di-trans,octa-cis-undecaprenyl diphospho-[N-acetyl-alpha-D-glucosaminyl-(1->4)]-N-acetyl-alpha-D-muramoyl-L-alanyl-D-glutamyl-meso-2,6-diaminopimeloyl-D-alanyl-D-alanine + UDP + H(+) [RHEA:31227]
  Location: Cell inner membrane; Peripheral membrane protein; Cytoplasmic side
  Evidence for the pathway: by sequence model
